Antiviral activity of myricetin against pseudorabies virus through regulation of the type I interferon signaling pathway
The antiviral activity of myricetin against pseudorabies virus through regulation of the type I interferon signaling pathway. Yizhen Song, et al. J Virol. 2025 Jan;99(1). PMC11784099, F9

Schematic presentation of anti-PRV molecular mechanism of myricetin through the type I interferon signaling pathway

Automatic matches of the figure's words to Homo sapiens gene names (unchecked): CGAS, IRF7, IRF3, JAK1, STAT1, IRF9, STAT2, ISG15, OAS1
